Ligand: Ro 25-1392
Type: peptide

Targets:
VPAC1 receptor [VIPR1] (agonist; pEC50 6.0; human; PMID 9152366)
VPAC1 receptor [VIPR1] (agonist; pKi 5.5; human; PMID 9152366)
VPAC2 receptor [VIPR2] (agonist, selective; pKi 8.0; human; PMID 9152366)
VPAC2 receptor [VIPR2] (agonist, selective; pEC50 8.5; human; PMID 9152366)